Protoheme biosynthesis in Geobacter sulfurreducens (strain ATCC 51573 / DSM 12127 / PCA)

Class: Porphyrin-containing compound metabolism

Sub-pathway: protoheme from protoporphyrin-IX
Step 1 of 1: Ferrochelatase, gene hemH (GSU3312), UniProt Q747F5, EC 4.98.1.1
  heme b + 2 H(+) = protoporphyrin IX + Fe(2+) [RHEA:22584]
  Location: Cytoplasm
  Function: Catalyzes the ferrous insertion into protoporphyrin IX.
  Evidence for the pathway: by sequence model
